C2b-C2b:*-*:C2b+C6a-C2b+C6a; C2b-C2b:*-*:C2b+C8y-C2b+C8y
KEGG reaction class RC01196 (atom-type changes at the reaction centre, the different atoms and the matched atoms)

Substrate-product pairs
  trans-beta-D-Glucosyl-2-hydroxycinnamate / cis-beta-D-Glucosyl-2-hydroxycinnamate

Reactions
  trans-beta-D-Glucosyl-2-hydroxycinnamate <=> cis-beta-D-Glucosyl-2-hydroxycinnamate (R04686)
